COX6A1: pathway-derived functional interactions
Reactome functional interaction network. Organism: Homo sapiens.

- COX6A1 inhibits (-) and is acted on by [activation, inhibition] HIGD1C.
- COX6A1 is acted on by [activation] HIGD1A, HIGD2A, RAB5IF.
- COX6A1 is functionally linked, without direction, to [catalysis, inhibition] CYCS.
- COX6A1 is functionally linked, without direction, to [same complex, same reaction, shared input] COX4I1, COX4I2, COX5A, COX6B1, COX6B2, COX6C, COX7A1, COX7A2, COX7A2L, COX7B, COX7C, COX8A, COX8C, MT-CO1, MT-CO2, MT-CO3, NDUFA4.
- COX6A1 is functionally linked, without direction, to [same complex, same reaction] COX5B.
- COX6A1 is functionally linked, without direction, to [same reaction] COX6A2.
- COX6A1 is functionally linked, without direction, to [shared input] CMC1, COA1, COA3, COX14, SMIM20, SURF1.